Organism: Homo sapiens

Regulation collected from pathway and interaction resources:
- PRKACA (cAMP-dependent protein kinase catalytic subunit alpha) activates [this gene product] [PhosphoSite, SIGNOR, iPTMnet; PMID 22234696, 24244663]
- PRKG1 (cGMP-dependent protein kinase 1) activates [this gene product] [PhosphoSite, SIGNOR, iPTMnet; PMID 24244663]
- AR (Androgen receptor) regulates transcription of [this gene product] [HTRIdb; PMID 20610535]
- Phosphorylation at Ser216 by PRKACA [PhosphoSite, SIGNOR; PMID 24244663]; PRKG1 [PhosphoSite, SIGNOR; PMID 24244663]
- Binding partners, no direction known: GNAI3 [BioGRID, HINT, HPRD; PMID 11563974, 11955952]

Intercellular roles and location: intracellular, receptor
NetPath pathways: Thymic stromal lymphopoietin (TSLP)

Target: RGS18
Identifier: Q9NS28
Protein name: Regulator of G protein signaling 18